Pathway figure: GSK3B rephosphorylation rescues ALPL deficiency-induced impairment of odontoblastic differentiation of DPSCs
Paper: GSK3β rephosphorylation rescues ALPL deficiency-induced impairment of odontoblastic differentiation of DPSCs. Liqiang Zhang, et al. Stem Cell Res Ther. 2021;12:225. PMC8022410, F8
Text mining of the figure suggests these Homo sapiens genes: GSK3B, CTNNB1, DSPP, DMP1
Text mining of the figure suggests these Mus musculus genes: Gsk3b, Ctnnb1, Dspp, Dmp1

Caption: Schematic diagram depicts how ALPL deficiency impairs DPSC differentiation into odontoblasts and a therapeutic method. In Healthy DPSC, ALPL is essential for regulating canonical Wnt signal pathway activation, which increases the expression of odontoblast-associated gene, DSPP and DMP1, and subsequently promotes odontoblastic differentiation of DPSC. In HPP DPSC, ALPL deficiency caused by ALPL mutation, disrupted intracellular GSK3β to β-catenin signaling cascade, then impaired odontoblastic differentiation of DPSC. While LiCl treatment can rescue the impairment of odontoblastic differentiation of HPP DPSC through reactivating intracellular GSK3β to β-catenin signaling transduction
